References for The λ Holin S (λ Holin) Family (TC 1.E.2)

Agu, C.A., R. Klein, J. Lengler, F. Schilcher, W. Gregor, T. Peterbauer, U. Bläsi, B. Salmons, W.H. Günzburg, and C. Hohenadl. (2007). Bacteriophage-encoded toxins: the λ-holin protein causes caspase-independent non-apoptotic cell death of eukaryotic cells. Cell Microbiol 9: 1753-1765.
Barenboim, M., C.Y. Chang, F.D. Hajj, and R. Young. (1999). Characterization of the dual start motif of a class II holin gene. Mol. Microbiol. 32: 715-727.
Bläsi, U., P. Fraisl, C.Y. Chang, N. Zhang, and R. Young. (1999). The C-terminal sequence of the λholin constitutes a cytoplasmic regulatory domain. J. Bacteriol. 181: 2922-2929.
Brillard, J., M.-H. Boyer-Giglio, N. Boemare, and A. Givaudan. (2003). Holin locus characterisation from lysogenic Xenorhabdus nematophila and its involvement in Escherichia coli SheA haemolytic phenotype. FEMS Microbiol. Lett. 218: 107-113.
Costa, M.A.A., R.A. Owen, T. Tammsalu, G. Buchanan, T. Palmer, and F. Sargent. (2019). Controlling and co-ordinating chitinase secretion in a population. Microbiology 165: 1233-1244.
Czajkowski, R. (2019). May the Phage be With You? Prophage-Like Elements in the Genomes of Soft Rot : spp. and spp. Front Microbiol 10: 138.
Dewey, J.S., C.G. Savva, R.L. White, S. Vitha, A. Holzenburg, and R. Young. (2010). Micron-scale holes terminate the phage infection cycle. Proc. Natl. Acad. Sci. USA 107: 2219-2223.
Dover, J.A., A.R. Burmeister, I.J. Molineux, and K.N. Parent. (2016). Evolved Populations of Shigella flexneri Phage Sf6 Acquire Large Deletions, Altered Genomic Architecture, and Faster Life Cycles. Genome Biol Evol 8: 2827-2840.
Graschopf, A. and U. Bläsi. (1999). Functional assembly of the lambda S holin requires periplasmic localization of its N-terminus. Arch. Microbiol. 172: 31-39.
Graschopf, A. and U. Bläsi. (1999). Molecular function of the dual-start motif in the λS holin. Mol. Microbiol. 33: 569-582.
Gründling, A., D.L. Smith, U. Bläsi, and R. Young. (2000). Dimerization between the holin and holin inhibitor of phage λ. J. Bacteriol. 182: 6075-6081.
Gründling, A., U. Bläsi, and R. Young. (2000). Biochemical and genetic evidence for three transmembrane domains in the class I holin, lambda S. J. Biol. Chem. 275: 769-776.
Gründling, A., U. Bläsi, and R. Young. (2000). Genetic and biochemical analysis of dimer and oligomer interactions of the λS holin. J. Bacteriol. 182: 6082-6090.
Hamilton, J.J., V.L. Marlow, R.A. Owen, M.d.e.A. Costa, M. Guo, G. Buchanan, G. Chandra, M. Trost, S.J. Coulthurst, T. Palmer, N.R. Stanley-Wall, and F. Sargent. (2014). A holin and an endopeptidase are essential for chitinolytic protein secretion in Serratia marcescens. J. Cell Biol. 207: 615-626.
Morris, A.K., R.S. Perera, I.D. Sahu, and G.A. Lorigan. (2023). Topological examination of the bacteriophage lambda S holin by EPR spectroscopy. Biochim. Biophys. Acta. Biomembr 1865: 184083.
Neely, M.N. and D.I. Friedman. (1998). Functional and genetic analysis of regulatory regions of coliphage H-19B: location of shiga-like toxin and lysis genes suggest a role for phage functions in toxin release. Mol. Microbiol. 28: 1255-1267.
Savva, C.G., J.S. Dewey, J. Deaton, R.L. White, D.K. Struck, A. Holzenburg, and R. Young. (2008). The holin of bacteriophage lambda forms rings with large diameter. Mol. Microbiol. 69: 784-793.
White, R., S. Chiba, T. Pang, J.S. Dewey, C.G. Savva, A. Holzenburg, K. Pogliano, and R. Young. (2011). Holin triggering in real time. Proc. Natl. Acad. Sci. USA 108: 798-803.
White, R., T.A. Tran, C.A. Dankenbring, J. Deaton, and R. Young. (2010). The N-terminal transmembrane domain of lambda S is required for holin but not antiholin function. J. Bacteriol. 192: 725-733.
Zampara, A., S.J. Ahern, Y. Briers, L. Brøndsted, and M.C.H. Sørensen. (2020). Two Distinct Modes of Lysis Regulation in and Phages. Viruses 12:.